Organism: Homo sapiens
Source: DisGeNet, disease

Members (4):
- ABCB4, MAOA, NOS1, TSPO

Category: Chronic Liver Failure